Organism: Sus scrofa (Pig)

Member: Adenylyltransferase and sulfurtransferase MOCS3, gene MOCS3, UniProt A5GFZ6, EC 2.7.7.80, 2.8.1.11
  [molybdopterin-synthase sulfur-carrier protein]-C-terminal Gly-Gly + ATP + H(+) = [molybdopterin-synthase sulfur-carrier protein]-C-terminal Gly-Gly-AMP + diphosphate [RHEA:43616]
  [molybdopterin-synthase sulfur-carrier protein]-C-terminal Gly-Gly-AMP + S-sulfanyl-L-cysteinyl-[cysteine desulfurase] + AH2 = [molybdopterin-synthase sulfur-carrier protein]-C-terminal-Gly-aminoethanethioate + L-cysteinyl-[cysteine desulfurase] + A + AMP + 2 H(+) [RHEA:48612]
  Cofactors: Zn(2+)
  Location: Cytoplasm, cytosol
  Evidence for the pathway: by sequence model

Pathway: 5-methoxycarbonylmethyl-2-thiouridine-tRNA biosynthesis (trna modification) in Sus scrofa (Pig).
